Relations of Homo sapiens SPCS2 in Recon X, through Pathway Commons
Pathway Commons derived these pairs by rule from the database's reactions. Any PMIDs belong to those reactions, and may not test the pair.

SPCS2 controls consumption of Protein N6,N6,N6-trimethyl-L-lysine.
SPCS2 controls production of N(6),N(6),N(6)-trimethyl-L-lysine.
SPCS2 is in a complex with SEC11A [PMID 14681455, 34388369]; SEC11C [PMID 14681455, 34388369]; SPCS1 [PMID 14681455, 34388369]; SPCS3 [PMID 14681455, 34388369].